Organism: Arabidopsis thaliana
Source: PlantGSEA

Genes (211):
4CL3, AAO3, ABA1, ABCC10, ACR1, AGP5, ALPHA DOX2, AOAT2, APR1, APR2, AT14A, AT1G04770, AT1G06000, AT1G07450, AT1G09500, AT1G11410, AT1G12030, AT1G13650, AT1G14250, AT1G18810, AT1G23205, AT1G28610, AT1G33055, AT1G47400, AT1G51790,
AT1G51820, AT1G51860, AT1G51890, AT1G52000, AT1G53870, AT1G55960, AT1G57770, AT1G60590, AT1G65490, AT1G65500, AT1G65870, AT1G66330, AT1G66540, AT1G70810, AT1G72920, AT1G73750, AT2G19650, AT2G23840, AT2G25450, AT2G27420, AT2G31790, AT2G34810, AT2G38870, AT2G39710, AT2G39980,
AT2G42750, AT2G44370, AT3G01060, AT3G02450, AT3G02480, AT3G05400, AT3G12320, AT3G15720, AT3G18250, AT3G19000, AT3G19550, AT3G21670, AT3G24190, AT3G25410, AT3G28220, AT3G28270, AT3G28540, AT3G44450, AT3G46370, AT3G48460, AT3G52740, AT3G57020, AT4G01700, AT4G02410, AT4G08850,
AT4G16880, AT4G20820, AT4G20860, AT4G21910, AT4G24380, AT4G24700, AT4G26790, AT4G28740, AT4G33660, AT4G36530, AT4G36700, AT4G39675, AT5G02180, AT5G02830, AT5G02940, AT5G05250, AT5G09570, AT5G15910, AT5G18040, AT5G20220, AT5G21100, AT5G38510, AT5G38780, AT5G39520, AT5G42760,
AT5G43745, AT5G48540, AT5G59130, AT5G61820, AT5G62140, AT5G64170, ATSDI1, BBX18, BGLU18, BGLU40, BGLU9, BHLH101, bHLH39, BTS, CDF1, CDF3, CDI, CGLD27, CHI, CHX16, CIPK20, CIPK5, CLH1, CORI3, CRA1,
CRK18, CRK21, CRK22, CSLG3, CYP706A5, CYP709B3, CYP71B26, CYP79F1, CYP81D1, CYP81D11, CYP81H1, CYP89A2, CYP89A9, DBE1, DOF1, DOT3, DTX1, F3H, FMO GS-OX1, FRK1, FRO3, FRO6, FT, GBSS1, GFA2,
GLR2.7, GLR3.3, GPX7, HB-7, HIPP25, HPL1, JAL23, LEA3, LECRKA4.1, LOX2, LPR2, LSU1, LSU2, MBP1, MES9, MYB29, MYB47, NAC003, NAC036, NAS4, NCED4, NF-YC2, NRAMP4, OPT3, ORG1,
PAP17, PGL5, PHT4;1, ProT3, PRR7, PSK5, PTR3, PUT1, PWD, PYE, RD20, RGF7, RING1, RLP19, scpl10, SDR1, SIGE, SNRK2-8, SOUL-1, SPA4, SPX1, SQE6, SQP1, SR1, STH,
STO, TBL26, THI2.2, TSA1, UGT84A3, UTR1, VSP1, VTC2, WRKY53, XPL1, ZIF1

Induced in the vfb mutants compared to the wild type (Table  S1 PubmedID:17435085)

Gene list: SCHWAGER_VFB/WT_UP
E3 ubiquitin ligases (E3s) target proteins for degraDation by the 26S proteasome. In SKP1/CDC53/F-box protein¨Ctype E3s, substrate specificity is conferred by the interchangeable F-box protein subunit. The vast majority of the 694 F-box proteins encoded by the Arabidopsis thaliana genome remain to be understood. We characterize the VIER F-BOX PROTEINE (VFB; German for FOUR F-BOX PROTEINS) genes from Arabidopsis that belong to subfamily C of the Arabidopsis F-box protein superfamily. This subfamily also includes the F-box proteins TRANSPORT INHIBITOR RESPONSE1 (TIR1)/AUXIN SIGNALING F-BOX (AFB) proteins and EIN3 BINDING F-BOX proteins, which regulate auxin and ethylene responses, respectively. We show that loss of VFB function causes delayed plant growth and reduced lateral root formation. We find that the expression of a number of auxin-responsive genes and the activity of DR5:¦Â-glucuronidase, a reporter for auxin reponse, are reduced in the vfb mutants. This finding correlates with an increase in the abundance of an AUXIN/INDOLE-3-ACETIC ACID repressor. However, we also find that auxin responses are not affected in the vfb mutants and that a representative VFB family member, VFB2, cannot functionally complement the tir1-1 mutant. We therefore exclude the possibility that VFBs are functional orthologs of TIR1/AFB proteins.
Authors: Liming Lai and Xijin Ge
Collection: Literature
